ADD3: pathway-derived functional interactions
Reactome functional interaction network. Organism: Homo sapiens.

- ADD3 is functionally linked, without direction, to [same complex, shared input] DMTN.
- ADD3 is functionally linked, without direction, to [same complex] ADD1.